Crystal Structures of the Kinase Domain of the Sulfate-Activating Complex in Mycobacterium tuberculosis
Crystal Structures of the Kinase Domain of the Sulfate-Activating Complex in Mycobacterium tuberculosis . Ömer Poyraz, et al. PLoS One. 2015;10(3):e0121494. PMC4373884, F1

The complex consists of two polypeptides, CysD (Rv1285) and CysN (Rv1286). The primary product APS is used in the reductive branch of the APS/PAPS pathway (to the left), which supplies reduced sulfur for the biosynthesis of cysteine. Phosphorylation of APS is catalyzed by the CysC domain of CysN. PAPS is utilized by sulfotransferases in the biosynthesis of sulfated metabolites (e.g. SL-1) contributing to cell wall synthesis and growth.

Candidate Homo sapiens genes, from OCR of the figure and alias matching: SH2B2, WDTC1, TCEA1
